# silodosin
Type: chemical
Organism: Homo sapiens
Identifier: CHEBI:135929

Targets:
1. silodosin (chemical) down-regulates ADRA1A by chemical inhibition. Other
2. silodosin (chemical) down-regulates the activity of ADRA1A by chemical inhibition. PMID 7651358
3. silodosin (chemical) down-regulates the activity of ADRA1B by chemical inhibition. PMID 7651358
4. silodosin (chemical) down-regulates the activity of ADRA1D by chemical inhibition. PMID 7651358